A biochemical reaction

Equation:
4,4'-Diaponeurosporene + 2 Reduced acceptor + 2 Oxygen <=> 4,4'-Diaponeurosporen-4-al + 2 Acceptor + 3 H2O

Compounds:
H2O (C00001, H2O)
Oxygen (C00007, O2)
Acceptor (C00028)
Reduced acceptor (C00030)
4,4'-Diaponeurosporene (C16145, C30H42)
4,4'-Diaponeurosporen-4-al (C19839, C30H40O)

Substrate-product pairs:
4,4'-Diaponeurosporene / 4,4'-Diaponeurosporen-4-al (RC02626)

The reaction described above: 4,4'-diaponeurosporene,AH2:oxygen 4-oxidoreductase
KEGG reaction R09727

Enzymes:
diapolycopene oxygenase (EC 1.14.99.44)

Orthologs:
diapolycopene oxygenase (crtP, K10210)

Comment:
two-step reaction
intermediate (4-hydroxy-4,4'-diaponeurosporene)

Cross-references:
RHEA: 56107
